Loperamide
organism not stated, Comparative Toxicogenomics Database, MeSH D008139

Loperamide results in decreased activity of protein:
- CES2 (PMID 21951919)

Interactions in context:
- ABCB1 protein results in increased transport of Loperamide (PMID 20604828)
- Loperamide binds to and results in increased activity of OPRM1 protein (PMID 20604828)
